Possible Homo sapiens genes, matched automatically to the figure's text: IGF1, CBLIF, RPL18, IGKV1D-13, IGKV1-13, RAPGEF5, AKT1, AKT2, AKT3, MPEG1, CYP19A1, PARPBP

Caption: Obesity, aromatase and breast cancer: a mechanistic overview. Leptin, insulin‐like growth factor 1 (IGF‐1), prostaglandin E2 (PGE2), tumor necrosis factor (TNF) α, and interleukin (IL) 1β by the binding with their own receptors could stimulate, via promoter II/I.3, aromatase (Arom) cytochrome P450 (CYP19) gene expression and enzymatic activity in breast cancer cells via transcriptional regulatory mechanisms (1). Aromatase activity is also amplified by estradiol (E2) at posttranscriptional levels through an increase of tyrosine protein phosphorylation (P) mediated by: an enhanced cross‐talk with growth factor receptor (GFR) and the tyrosine‐kinase c‐src transduction signalings (2); an activation of PI3K/Akt pathway and a subsequent inhibition of the tyrosine phosphatase PTP1B (protein tyrosine phosphatase 1B) catalytic activity that impairs PTP1B ability to dephosphorylate aromatase (3). Overall, these events lead to increased aromatase expression/activity, estrogen production/biovailability and estrogen receptor (ER) α activity. TFs: Transcription factors, T: Testosterone
Paper: Obesity and endocrine therapy resistance in breast cancer: Mechanistic insights and perspectives. Ines Barone, et al. Obes Rev. 2022 Feb;23(2):e13358. PMC9285685, F3
Pathway figure: Obesity and endocrine therapy resistance in breast cancer: Mechanistic insights and perspectives
